Ligand: L-Arginine
Organism: Homo sapiens

Receptors in cell-cell communication lists:
- GPRC6A (G protein-coupled receptor family C group 6 member A): listed by MEBOCOST, MetaLinksDB; metabolite receptor; metabolite activation; metabolite binding; score 987; PMID 22714012
- SLC7A1 (High affinity cationic amino acid transporter 1): listed by MEBOCOST, MetaLinksDB; metabolite transporter; metabolite activation; score 954; PMID 33209975, 17325243, 33639836, 23831616, 22144986, 19067360
- AVPR2 (Vasopressin V2 receptor): listed by MEBOCOST; metabolite receptor; PMID 24706579
- CASR (Extracellular calcium-sensing receptor): listed by MetaLinksDB; metabolite activation; score 934
- GRM1 (Metabotropic glutamate receptor 1): listed by MetaLinksDB; metabolite activation; score 923
- GRM5 (Metabotropic glutamate receptor 5): listed by MetaLinksDB; metabolite activation; score 923
- SLC38A4 (Sodium-coupled neutral amino acid transporter 4): listed by MEBOCOST; metabolite transporter
- SLC7A2 (Cationic amino acid transporter 2): listed by MEBOCOST; metabolite transporter
- SLC7A3 (Cationic amino acid transporter 3): listed by MEBOCOST; metabolite transporter